# tandem C2 domains nuclear protein
KEGG ortholog K17287
Symbol: TC2N

Functional classification:
- KEGG Orthology (KO) > Brite Hierarchies > Protein families: signaling and cellular processes > Exosome
- Exosome > Exosomal proteins > Exosomal proteins of breast milk

Genes in model organisms:
- Homo sapiens (human): TC2N
- Mus musculus (house mouse): Tc2n
- Rattus norvegicus (rat): Tc2n
- Danio rerio (zebrafish): tc2n

References:
- Fukuda M and Mikoshiba K. Tac2-N, an atypical C-type tandem C2 protein localized in the nucleus. FEBS Lett 503:217-8 (2001) doi:10.1016/S0014-5793(01)02738-7
